Pathway: glycogen biosynthesis
Organism: Pasteurella multocida (strain Pm70)

Class: Glycan biosynthesis

Member: Glycogen synthase, gene glgA (PM0544), UniProt Q9CN91, EC 2.4.1.21
  [(1->4)-alpha-D-glucosyl](n) + ADP-alpha-D-glucose = [(1->4)-alpha-D-glucosyl](n+1) + ADP + H(+) [RHEA:18189]
  Function: Synthesizes alpha-1,4-glucan chains using ADP-glucose.
  Evidence for the pathway: by sequence model
Member: 1,4-alpha-glucan branching enzyme GlgB, gene glgB (PM0541), UniProt Q9CN94, EC 2.4.1.18
  Transfers a segment of a (1->4)-alpha-D-glucan chain to a primary hydroxy group in a similar glucan chain.
  Function: Catalyzes the formation of the alpha-1,6-glucosidic linkages in glycogen by scission of a 1,4-alpha-linked oligosaccharide from growing alpha-1,4-glucan chains and the subsequent attachment of the oligosaccharide to the alpha-1,6 position.
  Evidence for the pathway: by sequence model
Member: Glucose-1-phosphate adenylyltransferase, gene glgC (PM0543), UniProt Q9CN92, EC 2.7.7.27
  alpha-D-glucose 1-phosphate + ATP + H(+) = ADP-alpha-D-glucose + diphosphate [RHEA:12120]
  Function: Involved in the biosynthesis of ADP-glucose, a building block required for the elongation reactions to produce glycogen. Catalyzes the reaction between ATP and alpha-D-glucose 1-phosphate (G1P) to produce pyrophosphate and ADP-Glc.
  Evidence for the pathway: by sequence model
